RHEA:65828: neryl diphosphate diphosphatase

Enzyme classification: EC 3.1.7.13, neryl diphosphate diphosphatase
Equation: neryl diphosphate + H2O = nerol + diphosphate
Participants:
- neryl diphosphate [neryl diphosphate(3−)]: CHEBI:57665; formula C10H17O7P2, charge -3; SMILES CC(C)=CCC/C(C)=C\COP(=O)([O-])OP(=O)([O-])[O-]
- H2O [water]: CHEBI:15377; formula H2O, charge 0; SMILES O
- nerol: CHEBI:29452; formula C10H18O, charge 0; SMILES CC(C)=CCC/C(C)=C\CO
- diphosphate [diphosphate(3−)]: CHEBI:33019; formula HO7P2, charge -3; SMILES O=P([O-])([O-])OP(=O)([O-])O
Reaction SMILES (left to right): CC(C)=CCC/C(C)=C\COP(=O)([O-])OP(=O)([O-])[O-].[H]O[H]>>CC(C)=CCC/C(C)=C\CO.O=P([O-])([O-])OP(=O)([O-])O
Status: approved, chemically balanced.
Cross-references: MetaCyc RXN-21729

Enzymes curated in Swiss-Prot (1 proteins, 1 organisms):
- Glycine max (Soybean) (Glycine hispida): NES, Neryl diphosphate diphosphatase, chloroplastic (I1M2G5; physiological direction left-to-right; experimental; PMID:24124526)

Literature: PMID:24124526
